RRAGD
Organism: Homo sapiens
Identifier: Q9NQL2
Protein name: Ras-related GTP-binding protein D

Regulation collected from pathway and interaction resources:
1. FLCN (Folliculin) activates RRAGD [SIGNOR; PMID 24095279]
2. EPAS1 (Endothelial PAS domain-containing protein 1) regulates transcription of RRAGD [PAZAR; PMID 20061373]
3. FOXP3 (Forkhead box protein P3) regulates transcription of RRAGD [HTRIdb; PMID 20554955]
4. Binding partners, no direction known: RRAGA [HINT, IntAct, Lit-BM-17, SPIKE, Wang; PMID 11073942, 22424946, 25561175, 33961781, 26186194, 16189514]; RRAGB [HINT, HPRD, InnateDB, IntAct, KEGG, SPIKE, Wang; PMID 11073942, 18497260, 20381137, 22424946, 33961781, 17145710]

Intercellular roles and location: intracellular